ZNF710: pathway-derived functional interactions
Reactome functional interaction network. Organism: Homo sapiens.

ZNF710 is acted on by [expression control] EP300.